MIR93: innate immunity interactions
Curated in InnateDB. Organism: Homo sapiens.

MIR93 interacts with AICDA (translational regulation; MIR93 rna, AICDA rna). fluorescence technology, epithelial cell, embryonic kidney cell line, PMID 21831295